Text mining of the figure suggests these Homo sapiens genes: MYD88, IRAK1, TRAF6, IRF1, STAT1, JUN

Caption: Pathway map for selected proteins encoded by genes that were upregulated in baseline systemic juvenile idiopathic arthritis (SJIA) samples. Protein interaction networks for selected proteins that were upregulated in baseline SJIA samples compared with healthy control samples. Proteins were mapped using Metacore™ pathway maps (Thompson Reuters, New York, NY, USA). The network displayed here represents a combination of maps for the signaling pathways for IL-1β, IL-6, and the toll-like receptors TL2 and TL4. Small red arrows adjacent to gene/protein names indicate upregulation in SJIA. ADAM10 disintegrin and metalloproteinase domain-containing protein 10, AP-1 activator protein 1, CARD caspase recruitment domain, CASP caspase, C/EBP CCAAT/enhancer binding protein, COX2 cyclooxlygenase-2, CREB cyclic AMP responsive element binding protein, GRB growth factor receptor-bound protein, IL-1beta interleukin-1 beta, IL-R1 interleukin-1 receptor, IL1RN interleukin-1 receptor antagonist, IL-6 interleukin-6, IL-6R interleukin-6 receptor, sIL-6RA soluble interleukin-6 receptor antagonist, IL6ST interleukin-6 signal transducer, IRAK interleukin receptor-associated kinase, IRF interferon regulatory factor, JAK Janus kinase, MCPIP monocyte chemotactic protein-induced protein, MEK mitogen activated kinase kinase, MMP matrix metalloproteinase, NFκB nuclear factor-κB, SOS son of sevenless protein, STAT signal transducer and activator of transduction, TAB TGFβ-activated kinase binding protein, TAK TGFβ-activated kinase, TLR toll-like receptor
Paper: Early changes in gene expression and inflammatory proteins in systemic juvenile idiopathic arthritis patients on canakinumab therapy. Arndt H. Brachat, et al. Arthritis Res Ther. 2017;19:13. PMC5260050, F2
Pathway figure: Pathway map for selected proteins encoded by genes that were upregulated in baseline systemic juvenile idiopathic arthritis (SJIA) samples
